An Epigenetic Alphabet of Crop Adaptation to Climate Change
An Epigenetic Alphabet of Crop Adaptation to Climate Change. Francesco Guarino, et al. Front Genet. 2022;13:818727. PMC8888914, F2

Roles of DNA-methylation in environmental stress responses and memories in plants. Changes in DNA-methylation landscape are part of the response of plants to environmental stresses. De novo methylation, which is targeted at specific loci by small-RNAs, is established by the RNA-dependent-DNA-Methylation pathway (RdDM) whereas, DNA demethylation at specific loci requires functional DNA Glycosylase Lyase also called DNA demethylase such as Repressor of Silencing 1 (ROS1). Modification of DNA methylation patterns at genes may result in changes in gene expression level leading to gene induction or repression. In addition, stress induced DNA methylation variations may occur at transposable elements (TEs) and determine their inactive or active state. When hypomethylated and transcriptionally active, TEs may indirectly influence the expression of genes located in their vicinity, whereas their hypermethylation has the reverse effect. Additionally, the mobility of TEs may generate new regulatory patterns or mutations leading to loss of gene function when their insertion occurs in genes. Maintenance of stress induced patterns of DNA methylation through cell division (Mitosis or meiosis), results in an epigenetic memory. This memory requires the context-specific DNA-methyltransferases METHYLTRANSFERASE-1 (MET1), CHROMOMETHYLASE-3 (CMT3) for CG and CHG sequence context, respectively. Methylation in the CHH sequence context is maintained by CMT2 or by the RdDM pathway in heterochromatic and euchromatic regions, respectively.

Text mining of the figure suggests these Mus musculus genes: te, Gc, Ros1
